# alphaB-crystallin-Nav1.5 complex

Organism: Homo sapiens
Source: CORUM
Cell line: HEK-293 cells
Purification: coimmunoprecipitation; pull down
Reference: PMID 26961874

alphaB-Crystallin Interacts with Nav1.5 (SCN5A) and regulates ubiquitination and internalization of cell surface Nav1.5.

Subunits (2):
- CRYAB (crystallin alpha B): Alpha-crystallin B chain
- SCN5A (sodium voltage-gated channel alpha subunit 5): Sodium channel protein type 5 subunit alpha

Synonyms: CRYAB-SCN5A complex
Functions: regulation of protein ubiquitination; regulation of voltage-gated sodium channel activity
